# Empagliflozin and metformin
KEGG drug D10752
Also called: Synjardy (TN)

Properties
  Component: Empagliflozin, (Metformin hydrochloride | Metformin)

Efficacy
  Antidiabetic

Diseases
  Type 2 diabetes mellitus

Interactions
  Drug interaction

Class
  Antidiabetic agent
  DG02044  Hypoglycemic agent
  DG03034  Combination of metformin and SGLT2 inhibitor

Classification
  Anatomical Therapeutic Chemical (ATC) classification > A ALIMENTARY TRACT AND METABOLISM > A10 DRUGS USED IN DIABETES > A10B BLOOD GLUCOSE LOWERING DRUGS, EXCL. INSULINS > A10BD Combinations of oral blood glucose lowering drugs > A10BD20 Metformin and empagliflozin
  USP drug classification > Blood Glucose Regulators > Antidiabetic Combinations > Empagliflozin/ Metformin Hydrochloride
  Drug groups > Antidiabetic agent > DG02044  Hypoglycemic agent > DG03034  Combination of metformin and SGLT2 inhibitor
  Drug classes > Antidiabetic agent > DG02044  Hypoglycemic agent
  New drug approvals in Europe [br08329.html] > European public assessment reports (EPAR) authorised medicine

Comment
  ATC code: A10BD20
  Product: D10752<US>

Cross-references
  PubChem: 273220348
